Pathway: phospholipid metabolism
Organism: Burkholderia orbicola (strain MC0-3)

Class: Lipid metabolism

Member: Phosphate acyltransferase, gene plsX (Bcenmc03_1078), UniProt B1JY99, EC 2.3.1.274
  a fatty acyl-[ACP] + phosphate = an acyl phosphate + holo-[ACP] [RHEA:42292]
  Location: Cytoplasm
  Function: Catalyzes the reversible formation of acyl-phosphate (acyl-PO(4)) from acyl-[acyl-carrier-protein] (acyl-ACP). This enzyme utilizes acyl-ACP as fatty acyl donor, but not acyl-CoA.
  Evidence for the pathway: by sequence model
Member: Glycerol-3-phosphate acyltransferase, gene plsY (Bcenmc03_2580), UniProt B1JXG6, EC 2.3.1.275
  an acyl phosphate + sn-glycerol 3-phosphate = a 1-acyl-sn-glycero-3-phosphate + phosphate [RHEA:34075]
  Location: Cell inner membrane; Multi-pass membrane protein
  Function: Catalyzes the transfer of an acyl group from acyl-phosphate (acyl-PO(4)) to glycerol-3-phosphate (G3P) to form lysophosphatidic acid (LPA). This enzyme utilizes acyl-phosphate as fatty acyl donor, but not acyl-CoA or acyl-ACP.
  Evidence for the pathway: by sequence model
